Organism: Roseiflexus castenholzii DSM 13941
Source: RegPrecise 3
Regulator type: RNA regulatory element
Size: 1 genes in 1 operons
Method: comparative genomics reconstruction; positions are relative to the first gene's start codon

Regulated operons:
- glyS. Element: GAACGCGGCGTGGAA... at -236 (score 37.3). Genes: glyS (Rcas_0046): Glycyl-tRNA synthetase (EC 6.1.1.14).

Regulon: T-box(Gly) regulon
Biological process: Amino acid metabolism
Effector: Gly-tRNA
Regulator family: RF00230
Regulog: T-box(Gly) - Chloroflexia
